UBE3A: innate immunity interactions
Curated in InnateDB. Organism: Homo sapiens.

AFG3L1P interacts with UBE3A (physical association). two hybrid, PMID 25416956
E2F1 interacts with UBE3A (physical association). anti bait coimmunoprecipitation, epithelial cell, osteosarcoma cell line, PMID 28074012